Pathway: lipopolysaccharide biosynthesis
Organism: Porphyromonas gingivalis (strain ATCC BAA-308 / W83)

Class: Bacterial outer membrane biogenesis

Member: 3-deoxy-manno-octulosonate cytidylyltransferase, gene kdsB (PG_1815), UniProt Q7MTW6, EC 2.7.7.38
  3-deoxy-alpha-D-manno-oct-2-ulosonate + CTP = CMP-3-deoxy-beta-D-manno-octulosonate + diphosphate [RHEA:23448]
  Location: Cytoplasm
  Function: Activates KDO (a required 8-carbon sugar) for incorporation into bacterial lipopolysaccharide in Gram-negative bacteria.
  Evidence for the pathway: by sequence model
